Pathway figure: Schematic representation of putative biosynthetic and the degradation pathway of the oxalate (Cai et al., 2015)
Paper: Expression Analysis of Oxalate Metabolic Pathway Genes Reveals Oxalate Regulation Patterns in Spinach. Xiaofeng Cai, et al. Molecules. 2018 Jun;23(6):1286. PMC6100029, F1
Possible Homo sapiens genes, matched automatically to the figure's text: HMOX2

Caption: Schematic representation of putative biosynthetic and the degradation pathway of the oxalate (Cai et al., 2015). The enzyme names are as follows: (1) Glycolate oxidase (GLO); (2) Oxaloacetate acetylhydrolase (OXAC); (3) Malate synthase (MLS); (4) Malate dehydrogenase (MDH); (5) Citrate synthase (CTS); (6) Aconitase (ACO); (7) Isocitrate lyase (ICL); (8) Ascorbate peroxidase/Ascorbate oxidase (APX/AO); (9) Oxalyl-CoA synthetase (AAE3); (10) Oxalate decarboxylase (OXDC); (11) Oxalate oxidase (OXO); (12) Oxalyl-CoA decarboxylase (OXDE); (13) Formyl-CoA hydrolase (FXH); and (14) Formate dehydrogenase (FXDE).
